Large2 (MGI:MGI:2443769)
Organism: Mus musculus
Type: Gene Ontology causal activity model

Annotated activities:
- Large2 has dystroglycan binding [direct assay: PMID 25138275]
- Large2 has glucuronosyltransferase activity [direct assay: PMID 25138275]
- Large2 has glycosyltransferase activity; occurs in metanephros [mutant phenotype: PMID 25138275]
- Large2 has xylosyltransferase activity [direct assay: PMID 25138275]
Other statements:
- Large2 (located in intracellular membrane-bounded organelle) [direct assay: PMID 25138275]